# MARS1
Type: protein
Organism: Homo sapiens
Identifier: P56192
Protein name: Methionine--tRNA ligase, cytoplasmic

Curated causal relations that act on it:
ERK1/2 (protein family: MAPK3, MAPK1) up-regulates the activity of MARS1 by phosphorylation at Ser825 (GGGQAKTsPKPAVVE), Ser209 (LQKQPQPsPAEGRAV).
  Evidence (PMID 25097229; Homo sapiens, HeLa cell): Here, we report that methionyl-tRNA synthetase (MRS) is phosphorylated at Ser209 and Ser825 by extracellular signal-related kinase (ERK1/2) under conditions of stress caused by reactive oxygen species (ROS), and that this phosphorylated MRS shows increased affinity for non-cognate tRNAs with lower affinity for tRNA(Met), leading to an increase in Met residues in cellular proteins.

EIF2AK4 (eIF-2-alpha kinase GCN2) down-regulates MARS1 by phosphorylation at Ser662 (NRAGMFVsKFFGGYV).
  Evidence (PMID 22106287; Homo sapiens): Here we demonstrate that aimp3 is released from mrs by uv irradiation-induced stress. Dissociation was induced by phosphorylation of mrs at ser662 by general control nonrepressed-2 (gcn2) following uv irradiation. Substitution of ser662 to asp (s662d) induced a conformational change in mrs and significantly reduced its interaction with aimp3. This mutant possessed significantly reduced mrs catalytic activity because of loss of trna(met) binding, resulting in down-regulation of global translation.